Pathway figure: HPAT can recover three of seven pathways patented for use in the production of 3-hydroxypropionic acid (3-HP) starting from pyruvate
Paper: Improving the organization and interactivity of metabolic pathfinding with precomputed pathways. Sarah M. Kim, et al. BMC Bioinformatics. 2020;21:13. PMC6954563, F2
Text mining of the figure suggests these Homo sapiens genes: VIL1, IVL

Caption: HPAT can recover three of seven pathways patented for use in the production of 3-hydroxypropionic acid (3-HP) starting from pyruvate. The seven pathways are numbered according to Jiang et al. []. Intermediates that are underlined represent hub compounds from the 50 in-degree (I) hub table (see Table for details). Arrows represent reactions linking intermediates where the color of the arrow indicates if they are found by the HPAT search where at least one carbon is conserved. Solid green arrows represent reactions that were found by the HPAT search, solid orange arrows represent reactions that were not found in the search, dashed arrows are require multiple reactions, and an X marks those reactions that are absent from KEGG and cannot be found by the search, grey arrows represent alternative reactions found by the search but not associated with the seven pathways, and the green highlight represents entire pathways between pyruvate and 3-HP that are recovered. a Reactions identified in the HPAT search connecting TCA cycle intermediates, succinate, malate, and fumarate, to Pathways III and IV (b) and viable acetate and malonate to Pathway II (c)
